Ubiquinone biosynthesis in Xanthomonas citri pv. citri (strain 306)

Class: Cofactor biosynthesis

Member: 3-demethoxyubiquinol 3-hydroxylase, gene coq7 (XAC0486), UniProt Q8PQ42, EC 1.14.99.60
  a 5-methoxy-2-methyl-3-(all-trans-polyprenyl)benzene-1,4-diol + AH2 + O2 = a 3-demethylubiquinol + A + H2O [RHEA:50908]
  Cofactors: Fe cation
  Location: Cell membrane; Peripheral membrane protein
  Function: Catalyzes the hydroxylation of 2-nonaprenyl-3-methyl-6-methoxy-1,4-benzoquinol during ubiquinone biosynthesis.
  Evidence for the pathway: by sequence model
Member: 4-hydroxybenzoate octaprenyltransferase, gene ubiA (XAC0391), UniProt Q8PQD5, EC 2.5.1.39
  all-trans-octaprenyl diphosphate + 4-hydroxybenzoate = 4-hydroxy-3-(all-trans-octaprenyl)benzoate + diphosphate [RHEA:27782]
  Cofactors: Mg(2+)
  Location: Cell inner membrane; Multi-pass membrane protein
  Evidence for the pathway: by sequence model
Member: Ubiquinone/menaquinone biosynthesis C-methyltransferase UbiE, gene ubiE (XAC0643), UniProt Q8PPP2, EC 2.1.1.163, 2.1.1.201
  a 2-demethylmenaquinol + S-adenosyl-L-methionine = a menaquinol + S-adenosyl-L-homocysteine + H(+) [RHEA:42640]
  a 2-methoxy-6-(all-trans-polyprenyl)benzene-1,4-diol + S-adenosyl-L-methionine = a 5-methoxy-2-methyl-3-(all-trans-polyprenyl)benzene-1,4-diol + S-adenosyl-L-homocysteine + H(+) [RHEA:28286]
  Evidence for the pathway: by sequence model
Member: Ubiquinone biosynthesis O-methyltransferase, gene ubiG (XAC2377), UniProt Q8PK00, EC 2.1.1.222, 2.1.1.64
  a 3-demethylubiquinol + S-adenosyl-L-methionine = a ubiquinol + S-adenosyl-L-homocysteine + H(+) [RHEA:44380]
  a 3-(all-trans-polyprenyl)benzene-1,2-diol + S-adenosyl-L-methionine = a 2-methoxy-6-(all-trans-polyprenyl)phenol + S-adenosyl-L-homocysteine + H(+) [RHEA:31411]
  Function: O-methyltransferase that catalyzes the 2 O-methylation steps in the ubiquinone biosynthetic pathway.
  Evidence for the pathway: by sequence model
Regulator: Probable protein kinase UbiB, gene ubiB (XAC0242), UniProt Q8PQT0, EC 2.7.-.-
  Location: Cell inner membrane; Multi-pass membrane protein
  Function: Is probably a protein kinase regulator of UbiI activity which is involved in aerobic coenzyme Q (ubiquinone) biosynthesis.
